Ankrah2021 - Genome scale metabolic model of Drosophila gut microbe Acetobacter fabarum (BioModels MODEL2002040002): Arginine biosynthesis
Organism: Acetobacter fabarum
15 reactions and 24 genes.

1. Glutamate-5-semialdehyde dehydrogenase, EC 1.2.1.41
   L-Glutamate 5-phosphate + H+ + Nicotinamide adenine dinucleotide phosphate - reduced -> L-Glutamate 5-semialdehyde + Nicotinamide adenine dinucleotide phosphate + Phosphate  (cytoplasm)
   Genes: HK20_00485

2. Carbamoyl-phosphate synthase (glutamine-hydrolysing), EC 6.3.5.5
   2 ATP + L-Glutamine + H2O + Bicarbonate -> 2 ADP + Carbamoyl phosphate + L-Glutamate + 2 H+ + Phosphate  (cytoplasm)
   Genes: HK20_08690 and HK20_08695

3. Ornithine carbamoyltransferase, EC 2.1.3.3
   Carbamoyl phosphate + Ornithine <-> L-Citrulline + H+ + Phosphate  (cytoplasm)
   Genes: HK20_10120

4. Argininosuccinate synthase, EC 6.3.4.5
   L-Aspartate + ATP + L-Citrulline -> AMP + N(omega)-(L-Arginino)succinate + H+ + Diphosphate  (cytoplasm)
   Genes: HK20_06300

5. Argininosuccinate lyase, EC 4.3.2.1
   N(omega)-(L-Arginino)succinate <-> L-Arginine + Fumarate  (cytoplasm)
   Genes: HK20_10565

6. Arginine deiminase, EC 3.5.3.6
   L-Arginine + H2O <-> L-Citrulline + Ammonium  (cytoplasm)
   Genes: HK20_05785

7. Arginase, EC 3.5.3.1
   L-Arginine + H2O -> Ornithine + Urea  (cytoplasm)
   Genes: HK20_12175

8. Ornithine transacetylase, EC 2.3.1.35
   N2-Acetyl-L-ornithine + L-Glutamate <-> N-Acetyl-L-glutamate + Ornithine  (cytoplasm)
   Genes: HK20_04595

9. Acetylglutamate kinase, EC 2.7.2.8
   N-Acetyl-L-glutamate + ATP -> N-Acetyl-L-glutamyl 5-phosphate + ADP  (cytoplasm)
   Genes: HK20_09840

10. N-acetyl-g-glutamyl-phosphate reductase, EC 1.2.1.38
   N-Acetyl-L-glutamyl 5-phosphate + H+ + Nicotinamide adenine dinucleotide phosphate - reduced <-> N-Acetyl-L-glutamate 5-semialdehyde + Nicotinamide adenine dinucleotide phosphate + Phosphate  (cytoplasm)
   Genes: HK20_03130

11. Acetylornithine transaminase, EC 2.6.1.11
   N-Acetyl-L-glutamate 5-semialdehyde + L-Glutamate <-> N2-Acetyl-L-ornithine + 2-Oxoglutarate  (cytoplasm)
   Genes: HK20_10125

12. L erythro 4 Hydroxyglutamate2 oxoglutarate aminotransferase, EC 2.6.1.23
   2-Oxoglutarate + L-erythro-4-Hydroxyglutamate <-> 4-Hydroxy-2-oxoglutarate + L-Glutamate  (cytoplasm)
   Genes: HK20_05065 or HK20_12625 or HK20_12630 or HK20_09645 or HK20_06820

13. N-acetylglutamate synthase, EC 2.3.1.1
   Acetyl-CoA + L-Glutamate -> N-Acetyl-L-glutamate + Coenzyme A + H+  (cytoplasm)
   Genes: HK20_04595

14. URC, EC 6.3.4.6
   ATP + Bicarbonate + Urea -> ADP + Allophanate + H+ + Phosphate  (cytoplasm)
   Genes: HK20_10990 and HK20_10985 and HK20_10980 and HK20_10970 and HK20_10965 and HK20_10960

15. Allophanate hydrolase, EC 3.5.1.54
   Allophanate + H2O + 3 H+ -> 2 CO2 + 2 Ammonium  (cytoplasm)
   Genes: HK20_10995